Pathway figure: Diversity and biosynthesis of endogenous plant auxins
Paper: The auxin gatekeepers: Evolution and diversification of the YUCCA family. Mallika Vijayanathan, et al. Plant J. 2025 Nov 27;124(4). PMC12659883, F1

Caption: Diversity and biosynthesis of endogenous plant auxins.(A) Plants produce several endogenous auxins (blue box). Indole‐3‐acetic acid (IAA) is the best described auxin. In planta (solid arrows) and in vitro (dashed arrows) show that the primary biosynthetic route for IAA operates via a TAA/TAR and YUC gene members, where YUCs perform the rate‐limiting and irreversible step for IAA production. Biosynthesis of halogenated 4‐Cl‐IAA also operates via this pathway, while in vitro studies indicate involvement of TAA/TAR and YUCCAs in the biosynthesis of indole‐3‐butyric acid (IBA) and phenylacetic acid (PAA). Parallel production of IAA and PAA via a cytochrome P450 CYP79‐catalyzed aldoxime pathway is established in several species (dashed gray boxes), while an alternative pathway via PPA for PAA production is also apparent but uncharacterized.(B) Predicted AlphaFold 3 structure of AtYUC6 depicts two main domains corresponding to the co‐factor FAD‐binding domain (pink) and NADPH‐binding domain (aqua), with the binding pocket (charcoal) identified within the cleft between these domains.(C) Molecular docking of NADPH, IPA, PPA, and the YUC inhibitor Yucasin to FAD shows close binding distances (red dash lines) within the substrate‐binding pocket
